CA9 (carbonic anhydrase IX)
Signalling relations curated in SPIKE. Organism: Homo sapiens.

Upstream: HIF-1 activates (+) CA9 by transcription regulation [Elser 2008, PMID 18314489]
Upstream: HIF1A/ARNT regulates (effect not stated) CA9 by transcription regulation [Grabmaier 2004, PMID 15184875]